Relations of Homo sapiens CDIPT in HumanCyc, through Pathway Commons
Pathway Commons derived these pairs by rule from the database's reactions. Any PMIDs belong to those reactions, and may not test the pair.

CDIPT catalyses a step that follows the step catalysed by BPNT2 [PMID 8110188, 9407135]; CDS1 [PMID 2425833, 3718705, 8110188, 9115637, 9407135]; CDS2 [PMID 8110188, 9407135, 9889000]; GDE1 [PMID 8110188, 9407135, 10760272, 12576545, 16472945]; IMPA1 [PMID 1377913, 2425833, 2906139, 8110188, 9322233, 9407135 and 1 more]; IMPA2 [PMID 1377913, 2425833, 2906139, 8110188, 9322233, 9407135 and 1 more]; PCNA [PMID 8110188, 9407135, 9889000]; PROKR2 [PMID 8110188, 9407135, 9889000]; SLC2A13 [PMID 2425833, 8110188, 9407135, 11500374, 12750891]; SLC5A11 [PMID 1372904, 2425833, 7537337, 7789985, 8110188, 9407135 and 4 more]; SLC5A3 [PMID 1372904, 2425833, 7537337, 7789985, 8110188, 9407135 and 4 more]; TMEM230 [PMID 8110188, 9407135, 9889000].
CDIPT catalyses a step that precedes the step catalysed by CMPK1 [PMID 2425833, 8110188, 9407135, 10462544, 11912132]; CMPK2 [PMID 8110188, 9407135]; OC90 [PMID 8110188, 9407135]; PIGA [PMID 2425833, 7680492, 8110188, 8193350, 8407896, 8806613 and 11 more]; PIGC [PMID 2425833, 7680492, 8110188, 8193350, 8407896, 8806613 and 11 more]; PIGH [PMID 2425833, 7680492, 8110188, 8193350, 8407896, 8806613 and 11 more]; PIGP [PMID 2425833, 7680492, 8110188, 8193350, 8407896, 8806613 and 11 more]; PIGQ [PMID 2425833, 7680492, 8110188, 8193350, 8407896, 8806613 and 11 more]; PIGY [PMID 8110188, 8900170, 9407135, 9463366, 10944123, 16162815]; PLA2G1B [PMID 8110188, 9407135].